Reaction catalysed:
- N(6)-(D-psicosyl)-L-lysine = N(6)-(D-fructosyl)-L-lysine
Rhea reactions: N(6)-(D-psicosyl)-L-lysine = N(6)-(D-fructosyl)-L-lysine (RHEA:28390)
Cofactors recorded on its proteins: Ni(2+) (2), Co(2+) (2), a divalent metal cation (1)

Swiss-Prot proteins (3 in 3 organisms):
- Escherichia coli (strain K12): frlC (P45541)
- Escherichia coli O157:H7: frlC (Q8X840)
- Shigella flexneri: frlC (Q83JB2)

This is EC 5.1.3.41, fructoselysine 3-epimerase.
Class: Isomerases (EC 5.-.-.-) > Racemases and epimerases (EC 5.1.-.-) > Acting on carbohydrates and derivatives (EC 5.1.3.-)
Comments:
- The enzyme, characterized from the bacterium Escherichia coli, is involved in the catabolism of fructoseamines, amino acid sugar complexes that are formed non-enzymically.
